Rasgrf1 (MGI:MGI:99694)
GO-CAM causal activity model. Organism: Mus musculus.

Annotated activities:
- Rasgrf1 has glutamate receptor binding; input Grin2b [PMID 16710293]
- Rasgrf1 acts causally upstream of or within regulation of NMDA receptor activity (occurs in brain) [PMID 15029245]
- Rasgrf1 acts causally upstream of or within regulation of neuronal synaptic plasticity [PMID 11749043]
- Rasgrf1 acts causally upstream of or within cell population proliferation (acts on population of type B pancreatic cell) [PMID 12805218]